Organism: Azobacteroides pseudotrichonymphae genomovar. CFP2

Sub-pathway: (S)-dihydroorotate from bicarbonate
Step 2 of 3: Aspartate carbamoyltransferase catalytic subunit, gene pyrB (CFPG_485), UniProt B6YRC6, EC 2.1.3.2
  carbamoyl phosphate + L-aspartate = N-carbamoyl-L-aspartate + phosphate + H(+) [RHEA:20013]
  Function: Catalyzes the condensation of carbamoyl phosphate and aspartate to form carbamoyl aspartate and inorganic phosphate, the committed step in the de novo pyrimidine nucleotide biosynthesis pathway.
  Evidence for the pathway: by sequence model

Sub-pathway: orotate from (S)-dihydroorotate (NAD(+) route)
Step 1 of 1: Dihydroorotate dehydrogenase B (NAD(+)), catalytic subunit, gene pyrD (CFPG_578), UniProt B6YRL9, EC 1.3.1.14
  (S)-dihydroorotate + NAD(+) = orotate + NADH + H(+) [RHEA:13513]
  Cofactors: FMN
  Location: Cytoplasm
  Function: Catalyzes the conversion of dihydroorotate to orotate with NAD(+) as electron acceptor.

Pathway: UMP biosynthesis via de novo pathway (pyrimidine metabolism) in Azobacteroides pseudotrichonymphae genomovar. CFP2.
